4-amino-4-deoxy-alpha-L-arabinose undecaprenyl phosphate biosynthesis in Aeromonas hydrophila subsp. hydrophila (strain ATCC 7966 / DSM 30187 / BCRC 13018 / CCUG 14551 / JCM 1027 / KCTC 2358 / NCIMB 9240 / NCTC 8049)

Class: Glycolipid biosynthesis

Sub-pathway: 4-amino-4-deoxy-alpha-L-arabinose undecaprenyl phosphate from UDP-4-deoxy-4-formamido-beta-L-arabinose and undecaprenyl phosphate
Step 1 of 2: Undecaprenyl-phosphate 4-deoxy-4-formamido-L-arabinose transferase, gene arnC (AHA_0991), UniProt A0KGY7, EC 2.4.2.53
  UDP-4-deoxy-4-formamido-beta-L-arabinose + di-trans,octa-cis-undecaprenyl phosphate = 4-deoxy-4-formamido-alpha-L-arabinopyranosyl di-trans,octa-cis-undecaprenyl phosphate + UDP [RHEA:27722]
  Location: Cell inner membrane; Multi-pass membrane protein
  Function: Catalyzes the transfer of 4-deoxy-4-formamido-L-arabinose from UDP to undecaprenyl phosphate. The modified arabinose is attached to lipid A and is required for resistance to polymyxin and cationic antimicrobial peptides.
  Evidence for the pathway: by sequence model
Step 2 of 2: Probable 4-deoxy-4-formamido-L-arabinose-phosphoundecaprenol deformylase ArnD, gene arnD (AHA_0989), UniProt A0KGY5, EC 3.5.1.n3
  4-deoxy-4-formamido-alpha-L-arabinopyranosyl di-trans,octa-cis-undecaprenyl phosphate + H2O = 4-amino-4-deoxy-alpha-L-arabinopyranosyl di-trans,octa-cis-undecaprenyl phosphate + formate [RHEA:27734]
  Function: Catalyzes the deformylation of 4-deoxy-4-formamido-L-arabinose-phosphoundecaprenol to 4-amino-4-deoxy-L-arabinose-phosphoundecaprenol. The modified arabinose is attached to lipid A and is required for resistance to polymyxin and cationic antimicrobial peptides.
  Evidence for the pathway: by sequence model
